# CD30 signalling
Organism: Mus musculus
Source: CellChatDB v2

Ligand -> receptor pairs (+ joins subunits):
Tnfsf8 -> Tnfrsf8 (secreted signaling; KEGG: mmu04060)

Ligand-side genes: Tnfsf8 (Tumor necrosis factor ligand superfamily member 8)
Receptor genes: Tnfrsf8 (Tumor necrosis factor receptor superfamily member 8)